Anaplerotic Reactions in Escherichia coli UMN026
Subsystem of iECUMN_1333, a genome-scale metabolic model of Escherichia coli UMN026. It holds 8 reactions and 10 genes.

1. Isocitrate lyase (ICL), EC 4.1.3.1
   Isocitrate => Glyoxylate + Succinate  (cytosol)
   Genes: aceA

2. Malate synthase (MALS), EC 2.3.3.9
   Acetyl-CoA + Glyoxylate + H2O => CoA + H+ + L-Malate  (cytosol)
   Genes: aceB or glcB

3. Malic enzyme (NAD) (ME1), EC 1.1.1.38, 1.1.1.39
   L-Malate + NAD+ => CO2 + NADH + Pyruvate  (cytosol)
   Genes: sfcA

4. Malic enzyme (NADP) (ME2), EC 1.1.1.40
   L-Malate + NADP+ => CO2 + NADPH + Pyruvate  (cytosol)
   Genes: maeB

5. Inorganic diphosphatase (PPA), EC 3.6.1.1
   H2O + Diphosphate => H+ + 2 Phosphate  (cytosol)
   Genes: surE or ppa or ppx

6. Inorganic triphosphatase (PPA2), EC 3.6.1.25
   H2O + Inorganic triphosphate => H+ + Phosphate + Diphosphate  (cytosol)
   Genes: ppx or surE

7. Phosphoenolpyruvate carboxylase (PPC), EC 4.1.1.31
   CO2 + H2O + Phosphoenolpyruvate => H+ + Oxaloacetate + Phosphate  (cytosol)
   Genes: ppc

8. Phosphoenolpyruvate carboxykinase (PPCK), EC 4.1.1.49
   ATP + Oxaloacetate => ADP + CO2 + Phosphoenolpyruvate  (cytosol)
   Genes: pck